A lipid-related gene of Arabidopsis thaliana (LIPID MAPS Proteome Database).

EC Number: 2.5.1.-
Catalytic Activity: (2E,6E)-farnesyl diphosphate + isopentenyl diphosphate = diphosphate + geranylgeranyl diphosphate.
Catalytic Activity: Dimethylallyl diphosphate + isopentenyl diphosphate = diphosphate + geranyl diphosphate.
Catalytic Activity: Geranyl diphosphate + isopentenyl diphosphate = diphosphate + (2E,6E)-farnesyl diphosphate.
Cofactor: Name=Mg(2+); Xref=ChEBI:CHEBI:18420; Evidence={ECO:0000250}; Note=Binds 3 Mg(2+) ions per subunit. {ECO:0000250};
Function: Catalyzes the trans-addition of the three molecules of IPP onto DMAPP to form geranylgeranyl pyrophosphate. {ECO:0000250}.
Pathway: Isoprenoid biosynthesis; farnesyl diphosphate biosynthesis; farnesyl diphosphate from geranyl diphosphate and isopentenyl diphosphate: step 1/1.
Pathway: Isoprenoid biosynthesis; geranyl diphosphate biosynthesis; geranyl diphosphate from dimethylallyl diphosphate and isopentenyl diphosphate: step 1/1.
Pathway: Isoprenoid biosynthesis; geranylgeranyl diphosphate biosynthesis; geranylgeranyl diphosphate from farnesyl diphosphate and isopentenyl diphosphate: step 1/1.
Similarity: Belongs to the FPP/GGPP synthase family. {ECO:0000305}.
Subcellular Location: Plastid, chloroplast {ECO:0000305}.
Subunit: Monomer. {ECO:0000250}.
KEGG pathways: Biosynthesis of secondary metabolites; Metabolic pathways; Terpenoid backbone biosynthesis
GO function: dimethylallyltranstransferase activity (IEA); farnesyltranstransferase activity (IEA); geranyltranstransferase activity (IEA); metal ion binding (IEA)
GO process: carotenoid biosynthetic process (IEA); farnesyl diphosphate biosynthetic process (IEA); geranyl diphosphate biosynthetic process (IEA); geranylgeranyl diphosphate biosynthetic process (IEA)
GO component: chloroplast (IEA)
Domains: Isoprenoid synthase domain; Polyprenyl synthetase; Polyprenyl synthetase-related

Name of this entry: AT3G29430, geranylgeranyl pyrophosphate synthase 11 (Arabidopsis thaliana).